Protective mechanism of GSRd on auditory cortex injury induced by military helicopter noise
Ginsenoside Rd Ameliorates Auditory Cortex Injury Associated With Military Aviation Noise-Induced Hearing Loss by Activating SIRT1/PGC-1α Signaling Pathway. Xue-min Chen, et al. Front Physiol. 2020;11:788. PMC7385399, F7

Candidate Homo sapiens genes, from OCR of the figure and alias matching: SIRT1, PPARGC1A
